A drug group

Class
Cardiovascular agent
DG01466  Adrenergic receptor antagonist
DG01465  alpha-Adrenergic receptor antagonist
DG01457  alpha1-Adrenergic receptor antagonist
Metabolizing enzyme substrate
DG01633  CYP3A/CYP3A4 substrate
DG02913  CYP3A4 substrate

Name of this drug group: Alfuzosin
KEGG drug group DG00489

Members
D07124  Alfuzosin (INN)
D01692  Alfuzosin hydrochloride (JAN/USAN)  <US>

Comment
ATC code: G04CA01
